KNS1
Saccharomyces cerevisiae, iPTMnet

Note: the organism is that of the substrates

Substrates (phosphorylation sites) (8):
- APA1 (bifunctional AP-4-A phosphorylase/ADP sulfurylase): T60 (PhosphoGRID); PMID 17330950, 17563356, 18407956, 19779198, 21177495
- BCY1 (cAMP-dependent protein kinase regulatory subunit BCY1): S130 (PhosphoGRID); T129 (PhosphoGRID); T131 (PhosphoGRID); PMID 17563356, 20702584, 21177495, 17330950, 19779198, 18407956
- CUE4 (Cue4p): S48 (PhosphoGRID); PMID 17563356, 18407956, 19779198, 21177495
- CYC8 (transcription regulator CYC8): S815 (PhosphoGRID); S819 (PhosphoGRID); PMID 17330950, 17563356, 18407956, 19779198, 20702584, 21177495
- SHP1 (protein phosphatase regulator SHP1): S106 (PhosphoGRID); PMID 11875433, 19684113, 19795423, 19823750, 21177495
- SPN1 (transcription factor SPN1): S118 (PhosphoGRID); PMID 17563356, 21177495
- TOP2 (DNA topoisomerase 2): S1310 (PhosphoGRID); T1314 (PhosphoGRID); PMID 17563356, 19779198, 20702584, 21177495, 17330950, 19684113, 19795423, 19823750, 21126336
- TRM2 (tRNA (uracil(54)-C(5))-methyltransferase): S92 (PhosphoGRID); S93 (PhosphoGRID); PMID 17330950, 19684113, 19779198, 19795423, 19823750, 20702584, 21126336, 21177495, 17287358, 17563356, 18407956
